MLYCD, malonyl-CoA decarboxylase (Macaca mulatta)
=================================================

Lipid-related gene in the LIPID MAPS Proteome Database (LMP014373). Gene ID 714605. UniProt F7A0H2.

Alternate names: malonyl-CoA decarboxylase;
Map Location: chromosome:20
KEGG pathways: AMPK signaling pathway; beta-Alanine metabolism; Metabolic pathways; Peroxisome; Propanoate metabolism
GO function: malonyl-CoA decarboxylase activity (IEA)
GO process: fatty acid biosynthetic process (IEA)
GO component: mitochondrion (IEA)
Domains: Malonyl-CoA decarboxylase